Curated chemical-gene interactions, Comparative Toxicogenomics Database (part 7 of 9)
Organism: Mus musculus

- [diethyl phthalate co-treated with Diethylhexyl Phthalate co-treated with diisononyl phthalate co-treated with Dibutyl Phthalate co-treated with diisobutyl phthalate co-treated with the compound] affects the expression of PEX5L mRNA (PMID 39150890)
- [bisphenol A co-treated with Diethylhexyl Phthalate co-treated with diethyl phthalate co-treated with diisononyl phthalate co-treated with di-n-octyl phthalate co-treated with Dibutyl Phthalate co-treated with the compound co-treated with diisodecyl phthalate] results in decreased expression of PFKP mRNA (PMID 37364641)
- [diethyl phthalate co-treated with Diethylhexyl Phthalate co-treated with diisononyl phthalate co-treated with Dibutyl Phthalate co-treated with diisobutyl phthalate co-treated with the compound] affects the expression of PFN2 mRNA (PMID 39150890)
- [bisphenol A co-treated with Diethylhexyl Phthalate co-treated with diethyl phthalate co-treated with diisononyl phthalate co-treated with di-n-octyl phthalate co-treated with Dibutyl Phthalate co-treated with the compound co-treated with diisodecyl phthalate] results in decreased expression of PGAM1 mRNA (PMID 37364641)
- [Diethylhexyl Phthalate co-treated with Dibutyl Phthalate co-treated with the compound co-treated with 4-nonylphenol co-treated with 4-tert-octylphenol] results in increased expression of PGAM1 mRNA (PMID 30698749)
- [Diethylhexyl Phthalate co-treated with Dibutyl Phthalate co-treated with the compound co-treated with 4-nonylphenol co-treated with 4-tert-octylphenol] results in increased expression of PGAM1 protein (PMID 30698749)
- [Diethylhexyl Phthalate co-treated with Dibutyl Phthalate co-treated with the compound co-treated with 4-nonylphenol co-treated with 4-tert-octylphenol] results in decreased expression of PGP mRNA (PMID 30698749)
- [diethyl phthalate co-treated with Diethylhexyl Phthalate co-treated with diisononyl phthalate co-treated with Dibutyl Phthalate co-treated with diisobutyl phthalate co-treated with the compound] affects the expression of PHOSPHO1 mRNA (PMID 39150890)
- [diethyl phthalate co-treated with Diethylhexyl Phthalate co-treated with diisononyl phthalate co-treated with Dibutyl Phthalate co-treated with diisobutyl phthalate co-treated with the compound] affects the expression of PHTF1 mRNA (PMID 39150890)
- [bisphenol A co-treated with Diethylhexyl Phthalate co-treated with Dibutyl Phthalate co-treated with the compound co-treated with diethyl phthalate co-treated with di-n-octyl phthalate co-treated with diisodecyl phthalate co-treated with diisononyl phthalate] results in increased expression of PIK3R1 protein (PMID 35739755)
- [bisphenol A co-treated with Diethylhexyl Phthalate co-treated with diethyl phthalate co-treated with diisononyl phthalate co-treated with di-n-octyl phthalate co-treated with Dibutyl Phthalate co-treated with the compound co-treated with diisodecyl phthalate] results in increased expression of PIK3R1 protein (PMID 37364641)
- [diethyl phthalate co-treated with Diethylhexyl Phthalate co-treated with diisononyl phthalate co-treated with Dibutyl Phthalate co-treated with diisobutyl phthalate co-treated with the compound] affects the expression of PLAU mRNA (PMID 39150890)
- [diethyl phthalate co-treated with Diethylhexyl Phthalate co-treated with diisononyl phthalate co-treated with Dibutyl Phthalate co-treated with diisobutyl phthalate co-treated with the compound] affects the expression of PLCL2 mRNA (PMID 39150890)
- [diethyl phthalate co-treated with Dibutyl Phthalate co-treated with diisobutyl phthalate co-treated with Diethylhexyl Phthalate co-treated with the compound co-treated with diisononyl phthalate] results in increased expression of PLIN1 mRNA (PMID 37021957)
- [diethyl phthalate co-treated with Diethylhexyl Phthalate co-treated with diisononyl phthalate co-treated with Dibutyl Phthalate co-treated with diisobutyl phthalate co-treated with the compound] results in increased expression of PLIN1 mRNA (PMID 39150890)
- [diethyl phthalate co-treated with Diethylhexyl Phthalate co-treated with diisononyl phthalate co-treated with Dibutyl Phthalate co-treated with diisobutyl phthalate co-treated with the compound] affects the expression of PLIN2 mRNA (PMID 39150890)
- [diethyl phthalate co-treated with Diethylhexyl Phthalate co-treated with diisononyl phthalate co-treated with Dibutyl Phthalate co-treated with diisobutyl phthalate co-treated with the compound] affects the expression of PLIN5 mRNA (PMID 39150890)
- [diethyl phthalate co-treated with Diethylhexyl Phthalate co-treated with diisononyl phthalate co-treated with Dibutyl Phthalate co-treated with diisobutyl phthalate co-treated with the compound] affects the expression of PLPP3 mRNA (PMID 39150890)
- [diethyl phthalate co-treated with Diethylhexyl Phthalate co-treated with diisononyl phthalate co-treated with Dibutyl Phthalate co-treated with diisobutyl phthalate co-treated with the compound] affects the expression of PLPP7 mRNA (PMID 39150890)
- [diethyl phthalate co-treated with Diethylhexyl Phthalate co-treated with diisononyl phthalate co-treated with Dibutyl Phthalate co-treated with diisobutyl phthalate co-treated with the compound] results in increased expression of PLTP mRNA (PMID 39150890)
- [diethyl phthalate co-treated with Diethylhexyl Phthalate co-treated with diisononyl phthalate co-treated with Dibutyl Phthalate co-treated with diisobutyl phthalate co-treated with the compound] affects the expression of PLXNC1 mRNA (PMID 39150890)
- [diethyl phthalate co-treated with Diethylhexyl Phthalate co-treated with Dibutyl Phthalate co-treated with diisononyl phthalate co-treated with diisobutyl phthalate co-treated with the compound] results in decreased expression of PPARA mRNA (PMID 28013214)
- the compound binds to and results in increased activity of PPARG protein (PMID 33049310)
- PPARG protein promotes the reaction [the compound binds to and results in increased activity of PPARG protein] (PMID 24155963)
- [diethyl phthalate co-treated with Dibutyl Phthalate co-treated with diisobutyl phthalate co-treated with Diethylhexyl Phthalate co-treated with the compound co-treated with diisononyl phthalate] results in decreased expression of PPARGC1A mRNA (PMID 37021957)
- [diethyl phthalate co-treated with Diethylhexyl Phthalate co-treated with diisononyl phthalate co-treated with Dibutyl Phthalate co-treated with diisobutyl phthalate co-treated with the compound] affects the expression of PRDM1 mRNA (PMID 39150890)
- [diethyl phthalate co-treated with Diethylhexyl Phthalate co-treated with diisononyl phthalate co-treated with Dibutyl Phthalate co-treated with diisobutyl phthalate co-treated with the compound] affects the expression of PRKAR2B mRNA (PMID 39150890)
- [Dibutyl Phthalate co-treated with Diethylhexyl Phthalate co-treated with the compound] affects the expression of PRKD1 protein (PMID 38995844)
- [diethyl phthalate co-treated with Diethylhexyl Phthalate co-treated with diisononyl phthalate co-treated with Dibutyl Phthalate co-treated with diisobutyl phthalate co-treated with the compound] affects the expression of PROCR mRNA (PMID 39150890)
- [Dibutyl Phthalate co-treated with Diethylhexyl Phthalate co-treated with the compound] affects the expression of PRPF8 protein (PMID 38995844)
- [diethyl phthalate co-treated with Diethylhexyl Phthalate co-treated with diisononyl phthalate co-treated with Dibutyl Phthalate co-treated with diisobutyl phthalate co-treated with the compound] affects the expression of PRSS23 mRNA (PMID 39150890)
- [diethyl phthalate co-treated with Diethylhexyl Phthalate co-treated with diisononyl phthalate co-treated with Dibutyl Phthalate co-treated with diisobutyl phthalate co-treated with the compound] affects the expression of PRXL2A mRNA (PMID 39150890)
- [Diethylhexyl Phthalate co-treated with Dibutyl Phthalate co-treated with the compound co-treated with 4-nonylphenol co-treated with 4-tert-octylphenol] results in increased expression of PSMB4 mRNA (PMID 30698749)
- [diethyl phthalate co-treated with Diethylhexyl Phthalate co-treated with diisononyl phthalate co-treated with Dibutyl Phthalate co-treated with diisobutyl phthalate co-treated with the compound] affects the expression of PTGER2 mRNA (PMID 39150890)
- Deferoxamine inhibits the reaction [the compound results in increased expression of PTGS2 protein] (PMID 39921026)
- [diethyl phthalate co-treated with Diethylhexyl Phthalate co-treated with diisononyl phthalate co-treated with Dibutyl Phthalate co-treated with diisobutyl phthalate co-treated with the compound] affects the expression of PTGS2 mRNA (PMID 39150890)
- ferrostatin-1 inhibits the reaction [the compound results in increased expression of PTGS2 protein] (PMID 39921026)
- [bisphenol A co-treated with Diethylhexyl Phthalate co-treated with diethyl phthalate co-treated with diisononyl phthalate co-treated with di-n-octyl phthalate co-treated with Dibutyl Phthalate co-treated with the compound co-treated with diisodecyl phthalate] results in decreased expression of PTK2 protein (PMID 37364641)
- [diethyl phthalate co-treated with Diethylhexyl Phthalate co-treated with diisononyl phthalate co-treated with Dibutyl Phthalate co-treated with diisobutyl phthalate co-treated with the compound] affects the expression of PTPN5 mRNA (PMID 39150890)
- [diethyl phthalate co-treated with Diethylhexyl Phthalate co-treated with diisononyl phthalate co-treated with Dibutyl Phthalate co-treated with diisobutyl phthalate co-treated with the compound] affects the expression of PTPRN mRNA (PMID 39150890)
- [diethyl phthalate co-treated with Diethylhexyl Phthalate co-treated with Dibutyl Phthalate co-treated with diisobutyl phthalate co-treated with diisononyl phthalate co-treated with the compound] results in decreased secretion of PTX3 protein (PMID 38954831)
- [diethyl phthalate co-treated with Diethylhexyl Phthalate co-treated with diisononyl phthalate co-treated with Dibutyl Phthalate co-treated with diisobutyl phthalate co-treated with the compound] affects the expression of RALGDS mRNA (PMID 39150890)
- [diethyl phthalate co-treated with Diethylhexyl Phthalate co-treated with diisononyl phthalate co-treated with Dibutyl Phthalate co-treated with diisobutyl phthalate co-treated with the compound] affects the expression of RAMP1 mRNA (PMID 39150890)
- [diethyl phthalate co-treated with Diethylhexyl Phthalate co-treated with diisononyl phthalate co-treated with Dibutyl Phthalate co-treated with diisobutyl phthalate co-treated with the compound] affects the expression of RARG mRNA (PMID 39150890)
- [diethyl phthalate co-treated with Diethylhexyl Phthalate co-treated with Dibutyl Phthalate co-treated with diisobutyl phthalate co-treated with diisononyl phthalate co-treated with the compound] results in decreased secretion of RARRES2 protein (PMID 38954831)
- [diethyl phthalate co-treated with Diethylhexyl Phthalate co-treated with diisononyl phthalate co-treated with Dibutyl Phthalate co-treated with diisobutyl phthalate co-treated with the compound] affects the expression of RASGEF1B mRNA (PMID 39150890)
- [diethyl phthalate co-treated with Diethylhexyl Phthalate co-treated with diisononyl phthalate co-treated with Dibutyl Phthalate co-treated with diisobutyl phthalate co-treated with the compound] affects the expression of RASL11B mRNA (PMID 39150890)
- [diethyl phthalate co-treated with Diethylhexyl Phthalate co-treated with Dibutyl Phthalate co-treated with diisobutyl phthalate co-treated with diisononyl phthalate co-treated with the compound] results in decreased secretion of RBP4 protein (PMID 38954831)
- [diethyl phthalate co-treated with Diethylhexyl Phthalate co-treated with diisononyl phthalate co-treated with Dibutyl Phthalate co-treated with diisobutyl phthalate co-treated with the compound] affects the expression of RBPMS mRNA (PMID 39150890)
- [diethyl phthalate co-treated with Diethylhexyl Phthalate co-treated with diisononyl phthalate co-treated with Dibutyl Phthalate co-treated with diisobutyl phthalate co-treated with the compound] affects the expression of RCAN2 mRNA (PMID 39150890)
- [diethyl phthalate co-treated with Diethylhexyl Phthalate co-treated with diisononyl phthalate co-treated with Dibutyl Phthalate co-treated with diisobutyl phthalate co-treated with the compound] affects the expression of RETSAT mRNA (PMID 39150890)
- [diethyl phthalate co-treated with Diethylhexyl Phthalate co-treated with diisononyl phthalate co-treated with Dibutyl Phthalate co-treated with diisobutyl phthalate co-treated with the compound] affects the expression of RGS2 mRNA (PMID 39150890)
- [diethyl phthalate co-treated with Diethylhexyl Phthalate co-treated with diisononyl phthalate co-treated with Dibutyl Phthalate co-treated with diisobutyl phthalate co-treated with the compound] affects the expression of RGS4 mRNA (PMID 39150890)
- [diethyl phthalate co-treated with Diethylhexyl Phthalate co-treated with diisononyl phthalate co-treated with Dibutyl Phthalate co-treated with diisobutyl phthalate co-treated with the compound] affects the expression of RHOX12 mRNA (PMID 39150890)
- [diethyl phthalate co-treated with Diethylhexyl Phthalate co-treated with diisononyl phthalate co-treated with Dibutyl Phthalate co-treated with diisobutyl phthalate co-treated with the compound] affects the expression of RNF125 mRNA (PMID 39150890)
- [diethyl phthalate co-treated with Diethylhexyl Phthalate co-treated with diisononyl phthalate co-treated with Dibutyl Phthalate co-treated with diisobutyl phthalate co-treated with the compound] affects the expression of RNF145 mRNA (PMID 39150890)
- [Dibutyl Phthalate co-treated with Diethylhexyl Phthalate co-treated with the compound] affects the expression of RNPS1 protein (PMID 38995844)
- [diethyl phthalate co-treated with Diethylhexyl Phthalate co-treated with diisononyl phthalate co-treated with Dibutyl Phthalate co-treated with diisobutyl phthalate co-treated with the compound] affects the expression of RRAS2 mRNA (PMID 39150890)
- [Diethylhexyl Phthalate co-treated with Dibutyl Phthalate co-treated with the compound co-treated with 4-nonylphenol co-treated with 4-tert-octylphenol] results in increased expression of RTRAF mRNA (PMID 30698749)
- [diethyl phthalate co-treated with Diethylhexyl Phthalate co-treated with diisononyl phthalate co-treated with Dibutyl Phthalate co-treated with diisobutyl phthalate co-treated with the compound] affects the expression of SAA3 mRNA (PMID 39150890)
- [diethyl phthalate co-treated with Diethylhexyl Phthalate co-treated with diisononyl phthalate co-treated with Dibutyl Phthalate co-treated with diisobutyl phthalate co-treated with the compound] affects the expression of SAMD4B mRNA (PMID 39150890)
- [diethyl phthalate co-treated with Diethylhexyl Phthalate co-treated with diisononyl phthalate co-treated with Dibutyl Phthalate co-treated with diisobutyl phthalate co-treated with the compound] affects the expression of SCARA5 mRNA (PMID 39150890)
- [dimethyl phthalate co-treated with diethyl phthalate co-treated with Dibutyl Phthalate co-treated with the compound co-treated with Diethylhexyl Phthalate] results in increased expression of SCARB1 mRNA (PMID 35739735)
- [bisphenol A co-treated with Diethylhexyl Phthalate co-treated with Dibutyl Phthalate co-treated with the compound co-treated with diethyl phthalate co-treated with di-n-octyl phthalate co-treated with diisodecyl phthalate co-treated with diisononyl phthalate] results in increased expression of SCD1 mRNA (PMID 35739755)
- [diethyl phthalate co-treated with Diethylhexyl Phthalate co-treated with diisononyl phthalate co-treated with Dibutyl Phthalate co-treated with diisobutyl phthalate co-treated with the compound] affects the expression of SCD4 mRNA (PMID 39150890)
- [diethyl phthalate co-treated with Diethylhexyl Phthalate co-treated with diisononyl phthalate co-treated with Dibutyl Phthalate co-treated with diisobutyl phthalate co-treated with the compound] affects the expression of SCG5 mRNA (PMID 39150890)
- [diethyl phthalate co-treated with Diethylhexyl Phthalate co-treated with diisononyl phthalate co-treated with Dibutyl Phthalate co-treated with diisobutyl phthalate co-treated with the compound] affects the expression of SELENOP mRNA (PMID 39150890)
- [diethyl phthalate co-treated with Diethylhexyl Phthalate co-treated with diisononyl phthalate co-treated with Dibutyl Phthalate co-treated with diisobutyl phthalate co-treated with the compound] affects the expression of SEMA7A mRNA (PMID 39150890)
- [diethyl phthalate co-treated with Diethylhexyl Phthalate co-treated with diisononyl phthalate co-treated with Dibutyl Phthalate co-treated with diisobutyl phthalate co-treated with the compound] affects the expression of SERPINB1A mRNA (PMID 39150890)
- [diethyl phthalate co-treated with Diethylhexyl Phthalate co-treated with diisononyl phthalate co-treated with Dibutyl Phthalate co-treated with diisobutyl phthalate co-treated with the compound] affects the expression of SERPINB6B mRNA (PMID 39150890)
- [diethyl phthalate co-treated with Diethylhexyl Phthalate co-treated with diisononyl phthalate co-treated with Dibutyl Phthalate co-treated with diisobutyl phthalate co-treated with the compound] affects the expression of SERPINB9E mRNA (PMID 39150890)
- [diethyl phthalate co-treated with Diethylhexyl Phthalate co-treated with Dibutyl Phthalate co-treated with diisobutyl phthalate co-treated with diisononyl phthalate co-treated with the compound] results in decreased secretion of SERPINF1 protein (PMID 38954831)
- [diethyl phthalate co-treated with Diethylhexyl Phthalate co-treated with diisononyl phthalate co-treated with Dibutyl Phthalate co-treated with diisobutyl phthalate co-treated with the compound] affects the expression of SERPINF1 mRNA (PMID 39150890)
- [Dibutyl Phthalate co-treated with Diethylhexyl Phthalate co-treated with the compound] affects the expression of SF3B1 protein (PMID 38995844)
- [diethyl phthalate co-treated with Diethylhexyl Phthalate co-treated with diisononyl phthalate co-treated with Dibutyl Phthalate co-treated with diisobutyl phthalate co-treated with the compound] affects the expression of SFRP1 mRNA (PMID 39150890)
- [diethyl phthalate co-treated with Diethylhexyl Phthalate co-treated with diisononyl phthalate co-treated with Dibutyl Phthalate co-treated with diisobutyl phthalate co-treated with the compound] affects the expression of SFRP2 mRNA (PMID 39150890)
- [diethyl phthalate co-treated with Diethylhexyl Phthalate co-treated with diisononyl phthalate co-treated with Dibutyl Phthalate co-treated with diisobutyl phthalate co-treated with the compound] affects the expression of SH3BP4 mRNA (PMID 39150890)
- [diethyl phthalate co-treated with Diethylhexyl Phthalate co-treated with diisononyl phthalate co-treated with Dibutyl Phthalate co-treated with diisobutyl phthalate co-treated with the compound] affects the expression of SH3BP5 mRNA (PMID 39150890)
- [diethyl phthalate co-treated with Diethylhexyl Phthalate co-treated with diisononyl phthalate co-treated with Dibutyl Phthalate co-treated with diisobutyl phthalate co-treated with the compound] affects the expression of SH3BP5L mRNA (PMID 39150890)
- [diethyl phthalate co-treated with Diethylhexyl Phthalate co-treated with diisononyl phthalate co-treated with Dibutyl Phthalate co-treated with diisobutyl phthalate co-treated with the compound] affects the expression of SIK1 mRNA (PMID 39150890)
- [diethyl phthalate co-treated with Diethylhexyl Phthalate co-treated with diisononyl phthalate co-treated with Dibutyl Phthalate co-treated with diisobutyl phthalate co-treated with the compound] results in increased expression of SIX1 mRNA (PMID 40323316)
- [diethyl phthalate co-treated with Diethylhexyl Phthalate co-treated with diisononyl phthalate co-treated with Dibutyl Phthalate co-treated with diisobutyl phthalate co-treated with the compound] affects the expression of SIX4 mRNA (PMID 39150890)
- [diethyl phthalate co-treated with Diethylhexyl Phthalate co-treated with diisononyl phthalate co-treated with Dibutyl Phthalate co-treated with diisobutyl phthalate co-treated with the compound] affects the expression of SLAIN1 mRNA (PMID 39150890)
- [diethyl phthalate co-treated with Diethylhexyl Phthalate co-treated with diisononyl phthalate co-treated with Dibutyl Phthalate co-treated with diisobutyl phthalate co-treated with the compound] affects the expression of SLC12A2 mRNA (PMID 39150890)
- [diethyl phthalate co-treated with Diethylhexyl Phthalate co-treated with diisononyl phthalate co-treated with Dibutyl Phthalate co-treated with diisobutyl phthalate co-treated with the compound] affects the expression of SLC12A7 mRNA (PMID 39150890)
- [diethyl phthalate co-treated with Diethylhexyl Phthalate co-treated with diisononyl phthalate co-treated with Dibutyl Phthalate co-treated with diisobutyl phthalate co-treated with the compound] affects the expression of SLC13A5 mRNA (PMID 39150890)
- [diethyl phthalate co-treated with Diethylhexyl Phthalate co-treated with diisononyl phthalate co-treated with Dibutyl Phthalate co-treated with diisobutyl phthalate co-treated with the compound] affects the expression of SLC16A3 mRNA (PMID 39150890)
- [diethyl phthalate co-treated with Diethylhexyl Phthalate co-treated with diisononyl phthalate co-treated with Dibutyl Phthalate co-treated with diisobutyl phthalate co-treated with the compound] affects the expression of SLC16A6 mRNA (PMID 39150890)
- [bisphenol A co-treated with Diethylhexyl Phthalate co-treated with diethyl phthalate co-treated with diisononyl phthalate co-treated with di-n-octyl phthalate co-treated with Dibutyl Phthalate co-treated with the compound co-treated with diisodecyl phthalate] results in decreased expression of SLC1A5 mRNA (PMID 37364641)
- [diethyl phthalate co-treated with Diethylhexyl Phthalate co-treated with diisononyl phthalate co-treated with Dibutyl Phthalate co-treated with diisobutyl phthalate co-treated with the compound] affects the expression of SLC1A6 mRNA (PMID 39150890)
- [diethyl phthalate co-treated with Diethylhexyl Phthalate co-treated with diisononyl phthalate co-treated with Dibutyl Phthalate co-treated with diisobutyl phthalate co-treated with the compound] affects the expression of SLC20A1 mRNA (PMID 39150890)
- [diethyl phthalate co-treated with Diethylhexyl Phthalate co-treated with diisononyl phthalate co-treated with Dibutyl Phthalate co-treated with diisobutyl phthalate co-treated with the compound] affects the expression of SLC24A3 mRNA (PMID 39150890)
- [diethyl phthalate co-treated with Diethylhexyl Phthalate co-treated with diisononyl phthalate co-treated with Dibutyl Phthalate co-treated with diisobutyl phthalate co-treated with the compound] affects the expression of SLC25A15 mRNA (PMID 39150890)
- [diethyl phthalate co-treated with Diethylhexyl Phthalate co-treated with diisononyl phthalate co-treated with Dibutyl Phthalate co-treated with diisobutyl phthalate co-treated with the compound] affects the expression of SLC25A51 mRNA (PMID 39150890)
- [diethyl phthalate co-treated with Diethylhexyl Phthalate co-treated with diisononyl phthalate co-treated with Dibutyl Phthalate co-treated with diisobutyl phthalate co-treated with the compound] affects the expression of SLC27A1 mRNA (PMID 39150890)
- [diethyl phthalate co-treated with Diethylhexyl Phthalate co-treated with diisononyl phthalate co-treated with Dibutyl Phthalate co-treated with diisobutyl phthalate co-treated with the compound] affects the expression of SLC27A6 mRNA (PMID 39150890)
- [bisphenol A co-treated with Diethylhexyl Phthalate co-treated with diethyl phthalate co-treated with diisononyl phthalate co-treated with di-n-octyl phthalate co-treated with Dibutyl Phthalate co-treated with the compound co-treated with diisodecyl phthalate] results in decreased expression of SLC2A1 mRNA (PMID 37364641)
- [bisphenol A co-treated with Diethylhexyl Phthalate co-treated with Dibutyl Phthalate co-treated with the compound co-treated with diethyl phthalate co-treated with di-n-octyl phthalate co-treated with diisodecyl phthalate co-treated with diisononyl phthalate] results in increased expression of SLC2A2 mRNA (PMID 35739755)
- [bisphenol A co-treated with Diethylhexyl Phthalate co-treated with diethyl phthalate co-treated with diisononyl phthalate co-treated with di-n-octyl phthalate co-treated with Dibutyl Phthalate co-treated with the compound co-treated with diisodecyl phthalate] results in decreased expression of SLC2A3 protein (PMID 37364641)
- [diethyl phthalate co-treated with Diethylhexyl Phthalate co-treated with diisononyl phthalate co-treated with Dibutyl Phthalate co-treated with diisobutyl phthalate co-treated with the compound] affects the expression of SLC36A2 mRNA (PMID 39150890)
- [diethyl phthalate co-treated with Diethylhexyl Phthalate co-treated with diisononyl phthalate co-treated with Dibutyl Phthalate co-treated with diisobutyl phthalate co-treated with the compound] affects the expression of SLC38A3 mRNA (PMID 39150890)
- [diethyl phthalate co-treated with Diethylhexyl Phthalate co-treated with diisononyl phthalate co-treated with Dibutyl Phthalate co-treated with diisobutyl phthalate co-treated with the compound] affects the expression of SLC38A5 mRNA (PMID 39150890)
- [diethyl phthalate co-treated with Diethylhexyl Phthalate co-treated with diisononyl phthalate co-treated with Dibutyl Phthalate co-treated with diisobutyl phthalate co-treated with the compound] affects the expression of SLC5A7 mRNA (PMID 39150890)
- [diethyl phthalate co-treated with Diethylhexyl Phthalate co-treated with diisononyl phthalate co-treated with Dibutyl Phthalate co-treated with diisobutyl phthalate co-treated with the compound] affects the expression of SLC6A7 mRNA (PMID 39150890)
- [diethyl phthalate co-treated with Diethylhexyl Phthalate co-treated with diisononyl phthalate co-treated with Dibutyl Phthalate co-treated with diisobutyl phthalate co-treated with the compound] affects the expression of SLC7A7 mRNA (PMID 39150890)
- [diethyl phthalate co-treated with Diethylhexyl Phthalate co-treated with diisononyl phthalate co-treated with Dibutyl Phthalate co-treated with diisobutyl phthalate co-treated with the compound] affects the expression of SLC7A8 mRNA (PMID 39150890)
- [diethyl phthalate co-treated with Diethylhexyl Phthalate co-treated with diisononyl phthalate co-treated with Dibutyl Phthalate co-treated with diisobutyl phthalate co-treated with the compound] affects the expression of SLC8A1 mRNA (PMID 39150890)
- [diethyl phthalate co-treated with Diethylhexyl Phthalate co-treated with diisononyl phthalate co-treated with Dibutyl Phthalate co-treated with diisobutyl phthalate co-treated with the compound] affects the expression of SLC9A3R1 mRNA (PMID 39150890)
- [diethyl phthalate co-treated with Diethylhexyl Phthalate co-treated with diisononyl phthalate co-treated with Dibutyl Phthalate co-treated with diisobutyl phthalate co-treated with the compound] affects the expression of SLFN2 mRNA (PMID 39150890)
- [diethyl phthalate co-treated with Diethylhexyl Phthalate co-treated with diisononyl phthalate co-treated with Dibutyl Phthalate co-treated with diisobutyl phthalate co-treated with the compound] affects the expression of SLIT3 mRNA (PMID 39150890)
- [diethyl phthalate co-treated with Diethylhexyl Phthalate co-treated with diisononyl phthalate co-treated with Dibutyl Phthalate co-treated with diisobutyl phthalate co-treated with the compound] affects the expression of SMAD7 mRNA (PMID 39150890)
- [diethyl phthalate co-treated with Diethylhexyl Phthalate co-treated with diisononyl phthalate co-treated with Dibutyl Phthalate co-treated with diisobutyl phthalate co-treated with the compound] affects the expression of SMPD3 mRNA (PMID 39150890)
- [diethyl phthalate co-treated with Diethylhexyl Phthalate co-treated with diisononyl phthalate co-treated with Dibutyl Phthalate co-treated with diisobutyl phthalate co-treated with the compound] affects the expression of SNN mRNA (PMID 39150890)
- [diethyl phthalate co-treated with Diethylhexyl Phthalate co-treated with diisononyl phthalate co-treated with Dibutyl Phthalate co-treated with diisobutyl phthalate co-treated with the compound] affects the expression of SNTB1 mRNA (PMID 39150890)
- [diethyl phthalate co-treated with Diethylhexyl Phthalate co-treated with diisononyl phthalate co-treated with Dibutyl Phthalate co-treated with diisobutyl phthalate co-treated with the compound] affects the expression of SOAT1 mRNA (PMID 39150890)
- [diethyl phthalate co-treated with Diethylhexyl Phthalate co-treated with diisononyl phthalate co-treated with Dibutyl Phthalate co-treated with diisobutyl phthalate co-treated with the compound] affects the expression of SOCS3 mRNA (PMID 39150890)
- [diethyl phthalate co-treated with Dibutyl Phthalate co-treated with diisobutyl phthalate co-treated with Diethylhexyl Phthalate co-treated with the compound co-treated with diisononyl phthalate] results in decreased expression of SOD1 mRNA (PMID 39947446)
- [diethyl phthalate co-treated with Diethylhexyl Phthalate co-treated with Dibutyl Phthalate co-treated with diisononyl phthalate co-treated with diisobutyl phthalate co-treated with the compound] results in decreased expression of SOD1 mRNA (PMID 28013214)
- [diethyl phthalate co-treated with Diethylhexyl Phthalate co-treated with diisononyl phthalate co-treated with Dibutyl Phthalate co-treated with diisobutyl phthalate co-treated with the compound] affects the expression of SORD mRNA (PMID 39150890)

Compound: butylbenzyl phthalate (MeSH C027561)
